Ribosome maturation protein SBDS (gene SBDS, UniProt Q9Y3A5, HMDBP08574, locus 7q11.21); also called Shwachman-Bodian-Diamond syndrome protein

Organism: Homo sapiens
Location: Cytoplasm
General function: Involved in ribosome biogenesis
Specific function: May be involved in the biogenesis of the 60S ribosomal subunit and translational activation of ribosomes. May trigger the GTP-dependent release of EIF6 from 60S pre-ribosomes in the cytoplasm, thereby activating ribosomes for translation competence by allowing 80S ribosome assembly and facilitating EIF6 recycling to the nucleus, where it is required for 60S rRNA processing and nuclear export
Domains: SBDS (PF01172), SBDS_C (PF09377)

Associated metabolites:
Guanosine triphosphate

References:
PMID 14702039, PMID 15489334, PMID 17924679, PMID 10810093, PMID 12496757, PMID 15701634, PMID 17643419